pyrrolopyrazine derivative biosynthetic gene cluster (FunBGCs FBGC00364)

Organism: Metarhizium rileyi RCEF 4871
Core enzymes: NRPS

Genes, in cluster order
- ppzG (NOR_07092; OAA37393.1; 500 aa, -): cytochrome P450 monooxygenase PpzG
- ppzF (NOR_07093; OAA37394.1; 340 aa, +): hypothetical protein PpzF
- ppzE (NOR_07094; OAA37395.1; 513 aa, -): cytochrome P450 monooxygenase PpzE
- ppzA (NOR_07095; OAA37396.1; 2798 aa, -): nonribosomal peptide synthetase PpzA
- ppzD (NOR_07096; OAA37397.1; 353 aa, -): 2OG-Fe(II)-dependent dioxygenase PpzD
- ppzC (NOR_07097; OAA37398.1; 374 aa, +): 2OG-Fe(II)-dependent dioxygenase PpzC
- ppzB (NOR_07098; OAA37399.1; 483 aa, -): major facilitator superfamily transporter PpzB

References: PMID 30452111, doi:10.1111/1462-2920.14483